Increase, Mitochondrial dysfunction leads to Mitochondrial ATP production, decreased
Key event relationship 2822, AOP-Wiki
Upstream event: Increase, Mitochondrial dysfunction
Downstream event: Mitochondrial ATP production, decreased

Part of:
- Renal protein alkylation leading to kidney toxicity (AOP 258)
- Mitochondrial complexes inhibition leading to heart failure via decreased ATP production (AOP 480)